heme a biosynthesis
Source: HumanCyc, through Pathway Commons. Organism: Homo sapiens.
Genes (1): COX10
Small molecules (8): 2-trans,6-trans-farnesyl diphosphate(3-); Fe(II)-heme i(2-); Fe(II)-hydroxyheme i(2-); HEME; acceptor; ferroheme a; ferroheme o(2-); hydrogen donor
These relations were computed from reaction records, so a cited paper may support only one of the underlying steps.

Relations between its molecules:
- HEME is consumed under control of COX10 [PMID 8078902, 12928484].
- 2-trans,6-trans-farnesyl diphosphate(3-) is consumed under control of COX10 [PMID 8078902, 9177788, 12928484, 34428995].
- HEME is used to produce ferroheme o(2-).
- Fe(II)-heme i(2-) is used to produce Fe(II)-hydroxyheme i(2-), hydrogen donor.
- Fe(II)-hydroxyheme i(2-) is used to produce ferroheme a.
- acceptor is used to produce Fe(II)-heme i(2-), Fe(II)-hydroxyheme i(2-); hydrogen donor [PMID 423207, 1976062, 8301571, 14004224, 14257634, 15734728].
- 2-trans,6-trans-farnesyl diphosphate(3-) is used to produce ferroheme o(2-) [PMID 8078902, 9177788, 34428995].
- ferroheme o(2-) is used to produce Fe(II)-heme i(2-); hydrogen donor [PMID 9878253, 12474143, 15235026, 15863660, 34428995].
- COX10 controls production of ferroheme o(2-) [PMID 8078902, 9177788, 12928484, 34428995].
- HEME reacts with 2-trans,6-trans-farnesyl diphosphate(3-).
- Fe(II)-heme i(2-) reacts with acceptor.
- acceptor reacts with ferroheme o(2-).